Measured equilibrium constants and enthalpies of enzyme-catalysed reactions
pyridoxamine(aq) + pyruvate(aq) = pyridoxal(aq) + L-alanine(aq)
  Ayling J.E.; Snell E.E.; Biochemistry; 7 1616 (1968). Method: spectrophotometry. Buffer: sodium pyrophosphate (0.05 mol dm-3).
  - K' 1.21, T 298.15 K, pH 8.85, rating C

Thermodynamics of the reactions of pyridoxamine-pyruvate transaminase (EC 2.6.1.30), NIST TECRDB.